CellML model, repository biosimulations/biosimulations-physiome: atrial_natriuretic_peptide_model

This section calculates the control of atrial natriuretic peptide secretion by the left and right atria of the heart. It also calculates a multiplier factor for controlling the resistance of the afferent arterioles (AAR) of the kidneys.
Encapsulation grouping component containing all the components in the Atrial Natriuretic Peptide Model. The inputs and outputs of the Atrial Natriuretic Peptide Model must be passed by this component.
ANP1, ANP2, ANP3, ANP3A, and ANP4: Calculation of the total amount of atrial natriuretic peptide secreted at any given time. Block ANP1 determines the pressure level at which changes in left atrial pressure (PLA) will begin to affect atrinatriuretic peptide secretion. Block 1A sets a lower limit of zero for this secretion. Block ANP2 calculates from the pressure level in the right atrium (PRA) the stimulation of ANP output by the right atrium. Block 3 multiplies the output of the right atrium by two-fold (against a one-fold amount secreted by the left atrium). Block 3A sets a lower limit of zero for right atrial output. Block 4 adds the outputs from the left atrium and right atrium. ANP5: Block 5 normalizes the ANP secretion under normal conditions to a value of 1.
ANP1, ANP2, ANP3 and ANP3A: Calculation of the total amount of atrial natriuretic peptide secreted at any given time. Block ANP1 determines the pressure level at which changes in left atrial pressure (PLA) will begin to affect atrinatriuretic peptide secretion. Block 1A sets a lower limit of zero for this secretion. Block ANP2 calculates from the pressure level in the right atrium (PRA) the stimulation of ANP output by the right atrium. Block 3 multiplies the output of the right atrium by two-fold (against a one-fold amount secreted by the left atrium). Block 3A sets a lower limit of zero for right atrial output.
ANP1, ANP2, ANP3 and ANP3A: Calculation of the total amount of atrial natriuretic peptide secreted at any given time. Block ANP1 determines the pressure level at which changes in left atrial pressure (PLA) will begin to affect atrinatriuretic peptide secretion. Block 1A sets a lower limit of zero for this secretion. Block ANP2 calculates from the pressure level in the right atrium (PRA) the stimulation of ANP output by the right atrium. Block 3 multiplies the output of the right atrium by two-fold (against a one-fold amount secreted by the left atrium). Block 3A sets a lower limit of zero for right atrial output.
ANP4 and ANP5: Block 4 adds the outputs from the left atrium and right atrium. Block 5 normalizes the ANP secretion under normal conditions to a value of 1.

Component total_ANP_secreted
  ANPL = {0 if (PLA - 1) * 1 < 0; otherwise (PLA - 1) * 1}
  ANPR2 = {0 if (PRA + 1) * 2 < 0; otherwise (PRA + 1) * 2}
  ANP = (ANPL + ANPR2) / 3
Component ANP_into_circulation
  ANP1 = {ANPKNS if ANPKNS > 0; otherwise ANP + ANPINF}
Component ANP_in_plasma
  values: ANPC = ANPC_init
  d(ANPC)/dtime = (ANP1 - ANPC) / ANPTC
Component ANP_effect_on_renal_afferent_arteriolar_resistance
  ANPX1 = ANPXUL - ANPXUL / (0.555556 * (1 + ANPC))
  ANPX = {-1 if ANPX1 < -1; otherwise ANPX1}